RbsR regulon
Ralstonia solanacearum GMI1000, RegPrecise 3

Biological process: Ribose utilization
Effector: Ribose
Regulator family: LacI
Regulator locus tag: RS04266
Regulog: RbsR - Ralstonia
Regulator type: Transcription factor
Regulation mode: repressor
Size: 5 genes in 1 operons
Method: comparative genomics reconstruction; positions are relative to the first gene's start codon

Regulated operons:
Operon rbsB-rbsA-rbsC-rbsR-rbsK
  Site: ATACGCAAACGTTTGCGAGC at -108 (score 6.7)
  rbsB (RS04260): Ribose ABC transport system, periplasmic ribose-binding protein RbsB (TC 3.A.1.2.1)
  rbsA (RS04262): Ribose ABC transport system, ATP-binding protein RbsA (TC 3.A.1.2.1)
  rbsC (RS04264): Ribose ABC transport system, permease protein RbsC (TC 3.A.1.2.1)
  rbsR (RS04266): Transcriptional repressor of ribose utilization, LacI family
  rbsK (RS04269): Ribokinase (EC 2.7.1.15)
